A KEGG ortholog group

Reactions catalysed
* Prostaglandin E2 + NAD+ <=> (5Z,13E)-11alpha-Hydroxy-9,15-dioxoprost-5,13-dienoate + NADH + H+ (R02580)
* Prostaglandin F2alpha + NAD+ <=> 15-Keto-prostaglandin F2alpha + NADH + H+ (R02683)

Pathways
* Arachidonic acid metabolism (map00590)
* Transcriptional misregulation in cancer (map05202)

Diseases
* Primary hypertrophic osteoarthropathy (H00457)
* Isolated congenital nail clubbing (H01246)

Functional classification
* KEGG Orthology (KO) > Brite Hierarchies > Protein families: signaling and cellular processes > Exosome
* Enzymes > 1. Oxidoreductases > 1.1  Acting on the CH-OH group of donors > 1.1.1  With NAD+ or NADP+ as acceptor > 1.1.1.141  15-hydroxyprostaglandin dehydrogenase (NAD+)
* Exosome > Exosomal proteins > Exosomal proteins of other body fluids (saliva and urine)

Name of this ortholog: 15-hydroxyprostaglandin dehydrogenase (NAD)
KEGG ortholog K00069
Symbol: HPGD
EC: 1.1.1.141

Genes in model organisms
* Homo sapiens (human): HPGD
* Mus musculus (house mouse): Hpgd
* Rattus norvegicus (rat): Hpgd
* Danio rerio (zebrafish): zgc:56585, hpgd

Cross-references
* GO: 0016404

References
* Ensor CM et al. Cloning and sequence analysis of the cDNA for human placental NAD(+)-dependent 15-hydroxyprostaglandin dehydrogenase. J Biol Chem 265:14888-91 (1990) PMID:1697582
* Tai HH et al. NAD+-linked 15-hydroxyprostaglandin dehydrogenase: structure and biological functions. Curr Pharm Des 12:955-62 (2006) doi:10.2174/138161206776055958
